Organism: not recorded

Reactions catalysed:
Hydroxypyruvic acid + NADH + Hydrogen Ion => Glyceric acid + NAD

Enzyme or complex: Hydroxypyruvate Reductase (Solyc01g111630.2, UniProt K4B425)